MNXR97065: Ferrocytochrome c recycle, chloroplast

Reaction: Ferrocytochrome (MNXM5750) = Ferricytochrome c (MNXM731967)
Not balanced or not checked.
Compounds:
- Ferrocytochrome (MNXM5750; hmdb:HMDB0012947), C33H32FeN4O4, charge 2, SMILES C=CC1=C2C=C3C(C)=C(C)C4=[N+]3[Fe]35N6C(=C4)C(C)=C(CCC(=O)O)C6=CC4=[N+]3C(=CC(=C1C)N25)C(C)=C4CCC(=O)O
- Ferricytochrome c (MNXM731967; biggM:ficytc)

The same reaction in each source database:
- BiGG CY_focytc_h (Ferrocytochrome c recycle, chloroplast): Ferrocytochrome c C42H53FeN8O6S2 = Ferricytochrome c C42H52FeN8O6S2
